Automatic matches of the figure's words to Homo sapiens gene names (unchecked): CSF2, TNF, GZMB, CD226, TYROBP, KIR2DL2, WARS1, PVR, IFNB1, IFNA1, IL1B

Caption: Germline-encoded Ly49H mediate viral antigen-specific recognition. During mouse cytomegalovirus (MCMV) infection, NK cells expressing the Ly49H receptor recognize MCMV-infected cells via the MCMV-derived glycoprotein m157. Stimulation of the Ly49H leads to the activation of the DAP12-mediated signaling pathway, driving NK cell degranulation and secretion of perforins and granzymes. DNAX accessory molecule-1 (DNAM-1) and pro-inflammatory cytokines (IFN-α/β and IL-1) partially drive the clonal-like expansion of NK cells. Inhibitory KIR2DL2/3 in humans and Ly49A/C/G2 in mice can block the membrane proximal activation events upon the recognition of MHC class I.
Paper: Implications of a ‘Third Signal’ in NK Cells. Mohamed Khalil, et al. Cells. 2021 Aug;10(8):1955. PMC8393955, F3
Pathway figure: Implications of a ‘Third Signal’ in NK Cells
